A glycan

Properties
Mass: 1656.5
Composition: (Gal)3 (Glc)1 (GlcNAc)2 (LFuc)2 (Neu5Ac)1

This glycan is (Gal)3 (Glc)1 (GlcNAc)2 (LFuc)2 (Neu5Ac)1.
KEGG glycan G04774

Cross-references
CCSD
GlyTouCan: G82303RP
JCGGDB: JCGG-STR011189
